TalR - Enterobacteriales
Enterobacteriales, RegPrecise 3

Biological process: L-talarate utilization
Effector: L-talarate
Regulator family: LacI
Regulator type: Transcription factor
Regulation mode: repressor
Genomes: Salmonella typhimurium LT2 (3 genes); Erwinia carotovora subsp. atroseptica SCRI1043 (2 genes)
Most common sites: AAATGTTAGCGCAATCATTT, AAATGATTGCGCTAACATTT, AAATGATGGCGCTATCATTT, AAATGATAGCGCCATCATTT, TGGTGATTGCGCAATCATTA, TAATGATTGCGCAATCACCA

Regulated gene orthologs, most conserved first:
- talR (Predicted L-talarate-specific transcriptional regulator, LacI family): 2 of 2 genomes (STM3696, ECA0997)
- talD (L-talarate dehydratase (EC 4.2.1.-)): 2 of 2 genomes (STM3697, ECA0998)
- talP (Probable L-talarate transporter): 1 of 2 genomes (STM3698)
